Ligand: interferon, gamma (INFG)
Organism: Homo sapiens

Receptors in cell-cell communication lists:
- IFNAR 1/2: listed by Kirouac 2010